Otud7b (MGI:MGI:2654703)
GO-CAM causal activity model. Organism: Mus musculus.

Annotated activities:
- Otud7b has cysteine-type deubiquitinase activity [direct assay: PMID 12682062]
- Otud7b acts causally upstream of or within protein deubiquitination [direct assay: PMID 12682062]
Other statements:
- Otud7b (located in cytoplasm) [direct assay: PMID 12682062]